CYB5RL: pathway-derived functional interactions
Reactome functional interaction network. Organism: Homo sapiens.

CYB5RL acts on [catalysis] HBA1, HBB.